A logical model

Compartments: extracellular; cytosol

Species
- trastuzumab [extracellular]: symbol S_6; fixed. Drug trastuzumab
- HRG [extracellular]: symbol S_8; fixed
- pertuzumab [extracellular]: symbol S_12; fixed. Drug pertuzumab
- erlotinib [extracellular]: symbol S_13; fixed. Drug erlotinib
- EGF [extracellular]: symbol S_14; fixed. Epidermal growth factor UniProt ID: P01133 Gene Name: EGF Gene ID: 1950
- PDK1 [cytosol]: symbol S_1; initial 0; levels 0-1. PDK1 = pyruvate dehydrogenase kinase, isozyme 1 UniProt ID: O15530 Gene Name: PDK1
- AKT [cytosol]: symbol S_2; initial 0; levels 0-1. v-akt murine thymoma viral oncogene homolog 1 [Homo sap
- ERBB3 [cytosol]: symbol S_3; initial 0; levels 0-1. v-erb-b2 erythroblastic leukemia viral oncogene homolog 3 (avian) Receptor tyrosine-protein kinase erbB-3
- MEK1_2 [cytosol]: symbol S_4; initial 0; levels 0-1. MAP2K1 = mitogen-activated protein kinase kinase 1 UniProt ID: Q02750 Gene Name: MAP2K1 Gene ID: 5604 MAP2K2 = mitogen-activated protein kinase kinase 2
- PKCa [cytosol]: symbol S_5; initial 0; levels 0-1. Protein Kinase C, alpha UniProt ID: P17252
- p70S6K [cytosol]: symbol S_7; initial 0; levels 0-1. Ribosomal protein S6 kinase, 70kDa, polypeptide 1 UniProt ID: P23443
- ERBB1 [cytosol]: symbol S_9; initial 0; levels 0-1. Epidermal growth factor receptor
- PLCg [cytosol]: symbol S_10; initial 0; levels 0-1. PLCG1 = phospholipase C, gamma 1 UniProt ID: P19174
- mTOR [cytosol]: symbol S_11; initial 0; levels 0-1. Mammalian target of rapamycin UniProt ID: P42345 Gene Name: MTOR Gene ID: 2475
- ERK1_2 [cytosol]: symbol S_15; initial 0; levels 0-1. Mitogen-activated protein kinase 3 (ERK1) UniProt ID: P27361 Gene Name: MAPK1 Gene ID: 55
- ERBB2 [cytosol]: symbol S_16; initial 0; levels 0-1. v-erb-b2 erythroblastic leukemia viral oncogene homolog 2, neuro/glioblastoma derived oncogene homolog (avian)

Logical rules
- PDK1 [cytosol]: level 1 if S_9 = 1 or S_16 = 1 or S_3 = 1 or S_1 = 1; otherwise 0
   inputs: ERBB2 [cytosol] (activates), PDK1 [cytosol] (activates), ERBB1 [cytosol] (activates), ERBB3 [cytosol] (activates)
   PDK1 activates itself [1]. ERBB1 activates PDK1 [1, 2, 3, 4, 5]. ERBB2
- AKT [cytosol]: level 1 if S_3 = 1 or S_7 = 1 or S_11 = 1 or S_1 = 1 or S_2 = 1; otherwise 0
   inputs: PDK1 [cytosol] (activates), mTOR [cytosol] (activates), AKT [cytosol] (activates), ERBB3 [cytosol] (activates), p70S6K [cytosol] (activates)
   AKT activates itself [1].  mTOR activates AKT [1, 6]. PDK1 activates AKT [1
- ERBB3 [cytosol]: level 1 if S_8 = 1 and not (S_13 = 1 or S_12 = 1) or S_15 = 1 and not (S_13 = 1 or S_12 = 1) or S_3 = 1 and not (S_13 = 1 or S_12 = 1); otherwise 0
   inputs: HRG [extracellular] (activates), pertuzumab [extracellular] (inhibits), erlotinib [extracellular] (inhibits), ERK1_2 [cytosol] (activates), ERBB3 [cytosol] (activates)
   ERBB3 positvely self-regulates [1]. HRG activates ERBB3 [1, 4]. ERK1_2 positively regulates ERBB3 [1].
- MEK1_2 [cytosol]: level 1 if S_4 = 1 or S_16 = 1 or S_9 = 1 or S_1 = 1 or S_3 = 1; otherwise 0
   inputs: MEK1_2 [cytosol] (activates), ERBB2 [cytosol] (activates), PDK1 [cytosol] (activates), ERBB1 [cytosol] (activates), ERBB3 [cytosol] (activates)
   MEK1_2 positively regulates itself [1].  ERBB1 activates MEK1_2 [1, 2, 3, 4].
- PKCa [cytosol]: level 1 if S_10 = 1 or S_5 = 1 or S_6 = 1; otherwise 0
   inputs: PLCg [cytosol] (activates), trastuzumab [extracellular] (activates), PKCa [cytosol] (activates)
   PKCa activates itself [1]. Trastuzumab positively regulates PKCa [1]. PLCg activates PKCa [1, 2]
- p70S6K [cytosol]: level 1 if S_2 = 1 or S_7 = 1 or S_11 = 1 or S_15 = 1 or S_13 = 1; otherwise 0
   inputs: erlotinib [extracellular] (activates), mTOR [cytosol] (activates), AKT [cytosol] (activates), ERK1_2 [cytosol] (activates), p70S6K [cytosol] (activates)
   p70S6K activates itself [1]. AKT activates p70s6K [1, 2]. ERK1_2 activates
- ERBB1 [cytosol]: level 1 if S_9 = 1 and not (S_13 = 1 or S_12 = 1) or S_14 = 1 and not (S_13 = 1 or S_12 = 1) or S_10 = 1 and not (S_13 = 1 or S_12 = 1); otherwise 0
   inputs: EGF [extracellular] (activates), pertuzumab [extracellular] (inhibits), PLCg [cytosol] (activates), erlotinib [extracellular] (inhibits), ERBB1 [cytosol] (activates)
   ERBB1 positively regulates itself [1]. EGF positively regulates ERBB1 [1, 2, 3, 4]. PLCg activates ERBB1 [1, 7].
- PLCg [cytosol]: level 1 if S_9 = 1 or S_10 = 1 or S_16 = 1 or S_3 = 1; otherwise 0
   inputs: PLCg [cytosol] (activates), ERBB2 [cytosol] (activates), ERBB1 [cytosol] (activates), ERBB3 [cytosol] (activates)
   PLCgamma activates itself [1]. ERBB1 activates PLCg [1, 2, 3]. ERBB2 activa
- mTOR [cytosol]: level 1 if S_2 = 1 or S_11 = 1; otherwise 0
   inputs: AKT [cytosol] (activates), mTOR [cytosol] (activates)
   mTOR positively regulates itself [1]. AKT activates mtor [1, 2].
- ERK1_2 [cytosol]: level 1 if S_4 = 1 or S_15 = 1; otherwise 0
   inputs: MEK1_2 [cytosol] (activates), ERK1_2 [cytosol] (activates)
   ERK1_2 activates itself [1]. MEK1_2 activates ERK1_2 [1, 2].
- ERBB2 [cytosol]: level 1 if S_9 = 1 and not (S_12 = 1 or S_13 = 1 or S_6 = 1) or S_16 = 1 and not (S_12 = 1 or S_13 = 1 or S_6 = 1) or S_1 = 1 and not (S_12 = 1 or S_13 = 1 or S_6 = 1); otherwise 0
   inputs: pertuzumab [extracellular] (inhibits), erlotinib [extracellular] (inhibits), trastuzumab [extracellular] (inhibits), ERBB2 [cytosol] (activates), PDK1 [cytosol] (activates), ERBB1 [cytosol] (activates)
   ERBB2 positively self-regulates [1]. ERBB1 activates ERBB2 [1]. PDK1 activa

This is HCC1954 Breast Cell Line Short-term ErbB Network (SBML model, repository sybila/bn-ck-analysis).

Publication: PMID 24970389

Background Despite promising progress in targeted breast cancer therapy, drug resistance remains challenging. The monoclonal antibody drugs trastuzumab and pertuzumab as well as the small molecule inhibitor erlotinib were designed to prevent ErbB-2 and ErbB-1 receptor induced deregulated protein signalling, contributing to tumour progression. The oncogenic potential of ErbB receptors unfolds in case of overexpression or mutations. Dimerisation with other receptors allows to bypass pathway blockades. Our intention is to reconstruct the ErbB network to reveal resistance mechanisms. We used longitudinal proteomic data of ErbB receptors and downstream targets in the ErbB-2 amplified breast cancer cell lines BT474, SKBR3 and HCC1954 treated with erlotinib, trastuzumab or pertuzumab, alone or combined, up to 60 minutes and 30 hours, respectively. In a Boolean modelling approach, signalling networks were reconstructed based on these data in a cell line and time course specific manner, including prior literature knowledge. Finally, we simulated network response to inhibitor combinations to detect signalling nodes reflecting growth inhibition. Results The networks pointed to cell line specific activation patterns of the MAPK and PI3K pathway. In BT474, the PI3K signal route was favoured, while in SKBR3, novel edges highlighted MAPK signalling. In HCC1954, the inferred edges stimulated both pathways. For example, we uncovered feedback loops amplifying PI3K signalling, in line with the known trastuzumab resistance of this cell line. In the perturbation simulations on the short-term networks, we analysed ERK1/2, AKT and p70S6K. The results indicated a pathway specific drug response, driven by the type of growth factor stimulus. HCC1954 revealed an edgetic type of PIK3CA-mutation, contributing to trastuzumab inefficacy. Drug impact on the AKT and ERK1/2 signalling axes is mirrored by effects on RB and RPS6, relating to phenotypic events like cell growth or proliferation. Therefore, we additionally analysed RB and RPS6 in the long-term networks. Conclusions We derived protein interaction models for three breast cancer cell lines. Changes compared to the common reference network hint towards individual characteristics and potential drug resistance mechanisms. Simulation of perturbations were consistent with the experimental data, confirming our combined reverse and forward engineering approach as valuable for drug discovery and personalised medicine.